VLDLR (Homo sapiens): relations recorded in Comparative Toxicogenomics Database
Pathway Commons computed the links between genes from records about chemicals. Many just mean that two genes share a chemical or a treatment in the cited papers.

VLDLR has its expression controlled by FGF21 [PMID 29289645]; NOG [PMID 27188386]; PPARA [PMID 19710929]; TGFB1 [PMID 30165855].
VLDLR is affected by 17beta-estradiol [PMID 30165855, 31614463]; 17beta-hydroxy-5alpha-androstan-3-one [PMID 29581250]; 2,2',5,5'-tetrachlorobiphenyl [PMID 36804509]; 2,3,7,8-tetrachlorodibenzodioxine [PMID 11007951, 15034205, 29704546]; 3,3',5,5'-tetrabromobisphenol A [PMID 25424538]; 8-Br-cAMP [PMID 22079614]; AM-251 [PMID 16500647]; Arsenic Trioxide [PMID 20458559, 24356939, 25424538]; CGP 52608 [PMID 28238834]; CH-223191 [PMID 29704546]; Copper [PMID 20971185]; Dasatinib [PMID 20579391]; Lactic Acid [PMID 30851411]; N(alpha)-methyl-L-tryptophan [PMID 31054353]; Silver [PMID 26014281]; Tungsten carbide [PMID 20105288]; acrylamide [PMID 32763439]; all-trans-retinoic acid [PMID 21934132, 23830798, 24977338, 29878769, 33167477]; ampicillin [PMID 21632981]; aristolochic acid A [PMID 33212167]; arsenite(3-) [PMID 22959463]; benzo[a]pyrene [PMID 15034205, 20106945, 21632981, 22228805, 24356939]; benzo[a]pyrene diol epoxide I [PMID 20382639]; bilirubin IXalpha [PMID 20196124]; bisphenol A [PMID 12075121, 25181051, 29275510, 34947998].
VLDLR is affected by carbamazepine [PMID 25979313]; chlorpyrifos [PMID 25424538]; cisplatin [PMID 27594783]; cobalt atom [PMID 20105288]; cobalt dichloride [PMID 19376846, 20105288, 24356939]; copper(II) sulfate [PMID 19549813]; cycloheximide [PMID 11007951]; cyclophosphamide [PMID 24356939]; cyclosporin A [PMID 20106945, 21632981, 22147139, 25562108, 27989131, 32253466]; cypermethrin [PMID 25424538]; diazinon [PMID 24356939]; dimethylarsinous acid [PMID 23487506]; dioxygen [PMID 20880076, 24205000, 24236059, 26516004]; disodium selenite [PMID 24383545]; dorsomorphin [PMID 27188386]; doxorubicin [PMID 29803840]; entinostat [PMID 27188386]; fluoxetine [PMID 24356939]; fonofos [PMID 22847954]; formaldehyde [PMID 27664576]; gemcitabine [PMID 17039268]; hexachlorocyclohexane [PMID 24356939]; hydrogen peroxide [PMID 20044591]; hydroquinone [PMID 31256213]; methylarsonous acid [PMID 24625837].
VLDLR is affected by methylisothiazolinone [PMID 31629900]; methylmercury chloride [PMID 28001369]; mono(2-ethylhexyl) phthalate [PMID 24356939]; naphthoquinone [PMID 23811387]; nickel atom [PMID 25583101]; nickel dichloride [PMID 17312168]; nickel sulfate [PMID 22714537]; ochratoxin A [PMID 24356939]; parathion [PMID 22847954]; perfluorooctane-1-sulfonic acid [PMID 32253466]; perfluorooctanoic acid [PMID 17681415, 19162173, 25092180, 25868421, 30657992, 30711707 and 1 more]; phenylmercury acetate [PMID 26272509, 27188386]; pioglitazone [PMID 19706614, 30031879]; pirinixic acid [PMID 19710929]; potassium chromate [PMID 22714537]; prednisolone [PMID 24356939]; prothioconazole [PMID 35048155]; quercetin [PMID 21632981]; sodium arsenite [PMID 21925251, 22714537, 29361514]; succimer [PMID 26378955]; sunitinib [PMID 31533062]; terbufos [PMID 22847954]; trichostatin A [PMID 24935251]; triclosan [PMID 30510588]; tunicamycin [PMID 29289645].
VLDLR is affected by urethane [PMID 28818685]; valproic acid [PMID 19359144, 22045034, 23179753, 27188386, 28001369, 29154799]; vorinostat [PMID 27188386]; zearalenone [PMID 25424538].
VLDLR is in a complex with RORA.